# Zur regulon

Organism: Mesorhizobium sp. BNC1
Source: RegPrecise 3
Regulator type: Transcription factor
Regulation mode: repressor
Size: 4 genes in 2 operons
Method: comparative genomics reconstruction; positions are relative to the first gene's start codon

Regulated operons:
- znuA2. Site: CAAGTGTAATGTCATAACGTTTA at -105 (score 5.6). Genes: znuA2 (Meso_4006): Zinc ABC transporter, periplasmic-binding protein ZnuA.
- znuC2-znuB2-zur. Site: TAAACGTTATGACATTACACTTG at -77 (score 5.5). Genes: znuC2 (Meso_4005): Zinc ABC transporter, ATP-binding protein ZnuC; znuB2 (Meso_4004): Zinc ABC transporter, inner membrane permease protein ZnuB; zur (Meso_4003): Zinc uptake regulation protein Zur.

Biological process: Zinc homeostasis
Effector: Zinc ion, (Zn2+)
Regulator family: FUR
Regulator locus tag: Meso_4003
Regulog: Zur - Rhizobiales
